Epirubicin
organism not stated, Comparative Toxicogenomics Database, MeSH D015251

Interactions in context:
- [Amitrole results in decreased activity of CAT protein] which affects the susceptibility to Epirubicin (PMID 11283936)
- Epirubicin affects the localization of and results in decreased phosphorylation of NOS3 protein (PMID 23531514)

Effects on cell and tissue processes:
- [Epirubicin binds to Iron] which results in increased positive regulation of reactive oxygen species biosynthetic process (PMID 25920575)
- [[Epirubicin binds to Iron] which results in increased positive regulation of reactive oxygen species biosynthetic process] which results in increased abundance of Hydroxyl Radical (PMID 25920575)
